MNXR95561: 1-hexadecanoyl-sn-glycerol 3-phosphate O-acyltransferase (n-C16:0)

Reaction: palmitoyl-[acyl-carrier protein] + 1-hexadecanoyl-sn-glycero-3-phosphate = 1,2-dihexadecanoyl-sn-glycero-3-phosphate + acyl carrier protein
Not balanced or not checked.
EC numbers: 2.3.1.51 (1-acylglycerol-3-phosphate O-acyltransferase)

The same reaction in each source database:
- BiGG AGPAT160 (1-hexadecanoyl-sn-glycerol 3-phosphate O-acyltransferase (n-C16:0)): Acyl carrier protein + 1,2-dihexadecanoyl-sn-glycerol 3-phosphate = 1-hexadecanoyl-sn-glycerol 3-phosphate + Palmitoyl-ACP (n-C16:0ACP)
- BiGG AGPAT160h (1-hexadecanoyl-sn-glycerol 3-phosphate O-acyltransferase (n-C16:0) (ACP substrate)): Acyl carrier protein + 1,2-dihexadecanoyl-sn-glycerol 3-phosphate = 1-hexadecanoyl-sn-glycerol 3-phosphate + Palmitoyl-ACP (n-C16:0ACP)
